Relations of Homo sapiens GPR6 in Comparative Toxicogenomics Database, through Pathway Commons
Pathway Commons computed the links between genes from records about chemicals. Many just mean that two genes share a chemical or a treatment in the cited papers.

GPR6 is affected by CD437 [PMID 12958071]; CGP 52608 [PMID 28238834]; Zinc deficiency [PMID 18356318]; aflatoxin B1 [PMID 28458013]; benzo[a]pyrene [PMID 27901495]; folic acid [PMID 21867686, 25629700].
GPR6 is in a complex with RORA.